Relations of Homo sapiens lysophosphatidylcholine in Recon X, through Pathway Commons
The pairs below are inferred automatically from reactions and complexes. Any citations are for those, not for the pair itself.

lysophosphatidylcholine is produced from 1,2-diacyl-sn-glycero-3-phosphocholine(1+) [PMID 1503811, 8300559, 9188469, 9272153, 9417066, 9886417 and 8 more]; 11-cis-retinol [PMID 1503811]; all-trans-retinol [PMID 1503811]; cholesterol [PMID 11435418, 11966470]; retinol [PMID 1503811, 14596594, 15474300].
lysophosphatidylcholine is used to produce choline alfoscerate [PMID 9430701, 9525960, 10092508, 11790796].